Text mining of the figure suggests these Homo sapiens genes: IL13RA1, GATA3, STAT6, MUC5AC

Caption: . The potential effects of miR-143 and miR-135a on signaling pathways. While miR-143 can inhibit the expression of GM-CSF, eotaxin, and MUC5AC by suppressing the IL13Rα1 signalling pathway, miR-135a can down-regulate the mRNA and protein expression levels of GATA-3 and IL-4 and up-regulate the expression levels of T-bet and IFN-γ, thereby correcting the Th1/Th2 imbalance.
Paper: Chinese Society of Allergy Guidelines for Diagnosis and Treatment of Allergic Rhinitis. Lei Cheng, et al. Allergy Asthma Immunol Res. 2018 Jul;10(4):300-353. PMC6021586, F5
Pathway figure: Potential effects of miR-143 and miR-135a on signaling pathways
